# References for The Short Scorpion Toxin (S-ST) Family (TC 8.B.2)

Huys, I., Olamendi-Portugal, T., Garcia-Gomez, B.I., Vandenberghe, I., Van Beeumen, J., Dyason, K., Clynen, E., Zhu, S., van der Walt, J., Possani, L.D., and Tytgat, J. (2004). A subfamily of acidic α-K+ toxins. J. Biol. Chem. 279: 2781-2789.
Peigneur, S., Y. Yamaguchi, H. Goto, K.N. Srinivasan, P. Gopalakrishnakone, J. Tytgat, and K. Sato. (2013). Synthesis and characterization of amino acid deletion analogs of κ-hefutoxin 1, a scorpion toxin on potassium channels. Toxicon 71: 25-30.
Srinivasan, K.N., Sivaraja, V., Huys, I., Sasaki, T., Cheng, B., Kumar, T.K., Sato, K., Tytgat, J., Yu, C., San, B.C., Ranganathan, S., Bowie, H.J., Kini, R.M., and Gopalakrishnakone, P. (2002). Kappa-Hefutoxin1, a novel toxin from the scorpion Heterometrus fulvipes with unique structure and function. Importance of the functional diad in potassium channel selectivity. J. Biol. Chem. 277: 30040-30047.